# Chrnb3
Organism: Mus musculus
Protein name: Neuronal acetylcholine receptor subunit beta-3

Ligands in cell-cell communication lists:
- Slurp1 (Secreted Ly-6/uPAR-related protein 1): listed by CellChatDB v2, OmniPath ligrecextra; SLURP signalling; secreted signaling; KEGG: mmu04080
- Slurp2 (Secreted Ly-6/uPAR domain-containing protein 2): listed by CellChatDB v2, OmniPath ligrecextra; SLURP signalling; secreted signaling; KEGG: mmu04080
- Acetylcholine: listed by MEBOCOST; metabolite receptor
- Ach (made or released through Chat+Slc18a3): listed by NeuronChatDB; Neurotransmitter